Neurodevelopmental disorder with dysmorphic facies and skeletal anomalies
KEGG disease H02460
Category: Congenital malformation

Neurodevelopmental disorder (NED) with dysmorphic facies and skeletal anomalies is a group of syndromic neurodevelopmental disorders. Some of them have complications in addition to dysmorphic facies and skeletal anomalies. Several underlying genetic causes of these diseases have been identified.

## Genes
- (NEDDFSA) ZMIZ1 (zinc finger MIZ-type containing 1)
- (DEGCAGS) ZNF699 (zinc finger protein 699)
- (NEDCDS) HNRNPH1 (heterogeneous nuclear ribonucleoprotein H1)
- (NEDDFSB) HNRNPR (heterogeneous nuclear ribonucleoprotein R)
- (NEDFSS) TRPM3 (transient receptor potential cation channel subfamily M member 3)
- (NEDSFF) DPH5 (diphthamide biosynthesis 5)

## Parent group
- Neurodevelopmental disorder with dysmorphic facies
- Syndromic neurodevelopmental disorder

## Subgroups
- NED with dysmorphic facies and distal skeletal anomalies (NEDDFSA)
- DEGCAGS syndrome (DEGCAGS)
- NED with craniofacial dysmorphism and skeletal defects (NEDCDS)
- NED with dysmorphic facies and skeletal and brain abnormalities (NEDDFSB)
- NED with hypotonia, dysmorphic facies, skeletal anomalies, and seizures (NEDFSS)
- NED with short stature, prominent forehead, and feeding difficulties (NEDSFF)

## Classification
- Human diseases in ICD-11 classification > 20 Developmental anomalies > LD90  Conditions with disorders of intellectual development as a relevant clinical feature

## Cross-references
- ICD-11: LD90.Y
- OMIM: 618659 619488 620083 620073 620224 620070

## References
- Carapito R et al. ZMIZ1 Variants Cause a Syndromic Neurodevelopmental Disorder. Am J Hum Genet 104:319-330 (2019) PMID:30639322 [NEDDFSA]
- Bertoli-Avella AM et al. Combining exome/genome sequencing with data repository analysis reveals novel gene-disease associations for a wide range of genetic disorders. Genet Med 23:1551-1568 (2021) PMID:33875846 [DEGCAGS]
- Reichert SC et al. HNRNPH1-related syndromic intellectual disability: Seven additional cases suggestive of a distinct syndromic neurodevelopmental syndrome. Clin Genet 98:91-98 (2020) PMID:32335897 [NEDCDS]
- Duijkers FA et al. HNRNPR Variants that Impair Homeobox Gene Expression Drive Developmental Disorders in Humans. Am J Hum Genet 104:1040-1059 (2019) PMID:31079900 [NEDDFSB]
- de Sainte Agathe JM et al. Confirmation and Expansion of the Phenotype Associated with the Recurrent p.Val837Met Variant in TRPM3. Eur J Med Genet 63:103942 (2020) PMID:32439617 [NEDFSS]
- Shankar SP et al. A novel DPH5-related diphthamide-deficiency syndrome causing embryonic lethality or profound neurodevelopmental disorder. Genet Med 24:1567-1582 (2022) PMID:35482014 [NEDSFF]
